Curated chemical-gene interactions, Comparative Toxicogenomics Database (part 5 of 110)
Organism: Homo sapiens

- [NOG protein co-treated with mercuric bromide co-treated with the compound co-treated with 4-(5-benzo(1,3)dioxol-5-yl-4-pyridin-2-yl-1H-imidazol-2-yl)benzamide] results in increased expression of ANKRD33B mRNA (PMID 27188386)
- [NOG protein co-treated with Phenylmercuric Acetate co-treated with the compound co-treated with 4-(5-benzo(1,3)dioxol-5-yl-4-pyridin-2-yl-1H-imidazol-2-yl)benzamide] results in increased expression of ANKRD33B mRNA (PMID 27188386)
- [NOG protein co-treated with Phenylmercuric Acetate co-treated with the compound co-treated with 4-(5-benzo(1,3)dioxol-5-yl-4-pyridin-2-yl-1H-imidazol-2-yl)benzamide] results in decreased expression of ANKRD35 mRNA (PMID 27188386)
- [NOG protein co-treated with p-Chloromercuribenzoic Acid co-treated with the compound co-treated with 4-(5-benzo(1,3)dioxol-5-yl-4-pyridin-2-yl-1H-imidazol-2-yl)benzamide] results in increased expression of ANKRD36B mRNA (PMID 27188386)
- [NOG protein co-treated with Phenylmercuric Acetate co-treated with the compound co-treated with 4-(5-benzo(1,3)dioxol-5-yl-4-pyridin-2-yl-1H-imidazol-2-yl)benzamide] results in increased expression of ANKRD36B mRNA (PMID 27188386)
- [NOG protein co-treated with entinostat co-treated with the compound co-treated with 4-(5-benzo(1,3)dioxol-5-yl-4-pyridin-2-yl-1H-imidazol-2-yl)benzamide] results in decreased expression of ANKRD37 mRNA (PMID 27188386)
- [NOG protein co-treated with p-Chloromercuribenzoic Acid co-treated with the compound co-treated with 4-(5-benzo(1,3)dioxol-5-yl-4-pyridin-2-yl-1H-imidazol-2-yl)benzamide] results in decreased expression of ANKRD37 mRNA (PMID 27188386)
- [NOG protein co-treated with entinostat co-treated with the compound co-treated with 4-(5-benzo(1,3)dioxol-5-yl-4-pyridin-2-yl-1H-imidazol-2-yl)benzamide] results in decreased expression of ANKRD44 mRNA (PMID 27188386)
- [NOG protein co-treated with Valproic Acid co-treated with the compound co-treated with 4-(5-benzo(1,3)dioxol-5-yl-4-pyridin-2-yl-1H-imidazol-2-yl)benzamide] results in increased expression of ANKRD44 mRNA (PMID 27188386)
- [NOG protein co-treated with Phenylmercuric Acetate co-treated with the compound co-treated with 4-(5-benzo(1,3)dioxol-5-yl-4-pyridin-2-yl-1H-imidazol-2-yl)benzamide] results in decreased expression of ANKRD50 mRNA (PMID 27188386)
- [NOG protein co-treated with trichostatin A co-treated with the compound co-treated with 4-(5-benzo(1,3)dioxol-5-yl-4-pyridin-2-yl-1H-imidazol-2-yl)benzamide] results in decreased expression of ANKRD50 mRNA (PMID 27188386)
- [NOG protein co-treated with Valproic Acid co-treated with the compound co-treated with 4-(5-benzo(1,3)dioxol-5-yl-4-pyridin-2-yl-1H-imidazol-2-yl)benzamide] results in decreased expression of ANKRD50 mRNA (PMID 27188386)
- [NOG protein co-treated with Phenylmercuric Acetate co-treated with the compound co-treated with 4-(5-benzo(1,3)dioxol-5-yl-4-pyridin-2-yl-1H-imidazol-2-yl)benzamide] results in decreased expression of ANKRD6 mRNA (PMID 27188386)
- [NOG protein co-treated with trichostatin A co-treated with the compound co-treated with 4-(5-benzo(1,3)dioxol-5-yl-4-pyridin-2-yl-1H-imidazol-2-yl)benzamide] results in decreased expression of ANKRD6 mRNA (PMID 27188386)
- [NOG protein co-treated with Valproic Acid co-treated with the compound co-treated with 4-(5-benzo(1,3)dioxol-5-yl-4-pyridin-2-yl-1H-imidazol-2-yl)benzamide] results in decreased expression of ANKRD6 mRNA (PMID 27188386)
- [NOG protein co-treated with Phenylmercuric Acetate co-treated with the compound co-treated with 4-(5-benzo(1,3)dioxol-5-yl-4-pyridin-2-yl-1H-imidazol-2-yl)benzamide] results in decreased expression of ANKRD9 mRNA (PMID 27188386)
- [NOG protein co-treated with belinostat co-treated with the compound co-treated with 4-(5-benzo(1,3)dioxol-5-yl-4-pyridin-2-yl-1H-imidazol-2-yl)benzamide] results in decreased expression of ANKS1B mRNA (PMID 27188386)
- [NOG protein co-treated with entinostat co-treated with the compound co-treated with 4-(5-benzo(1,3)dioxol-5-yl-4-pyridin-2-yl-1H-imidazol-2-yl)benzamide] results in decreased expression of ANKS1B mRNA (PMID 27188386)
- [NOG protein co-treated with Panobinostat co-treated with the compound co-treated with 4-(5-benzo(1,3)dioxol-5-yl-4-pyridin-2-yl-1H-imidazol-2-yl)benzamide] results in decreased expression of ANKS1B mRNA (PMID 27188386)
- [NOG protein co-treated with Phenylmercuric Acetate co-treated with the compound co-treated with 4-(5-benzo(1,3)dioxol-5-yl-4-pyridin-2-yl-1H-imidazol-2-yl)benzamide] results in increased expression of ANKS1B mRNA (PMID 27188386)
- [NOG protein co-treated with belinostat co-treated with the compound co-treated with 4-(5-benzo(1,3)dioxol-5-yl-4-pyridin-2-yl-1H-imidazol-2-yl)benzamide] results in increased expression of ANO3 mRNA (PMID 27188386)
- [NOG protein co-treated with entinostat co-treated with the compound co-treated with 4-(5-benzo(1,3)dioxol-5-yl-4-pyridin-2-yl-1H-imidazol-2-yl)benzamide] results in increased expression of ANO3 mRNA (PMID 27188386)
- [NOG protein co-treated with Panobinostat co-treated with the compound co-treated with 4-(5-benzo(1,3)dioxol-5-yl-4-pyridin-2-yl-1H-imidazol-2-yl)benzamide] results in increased expression of ANO3 mRNA (PMID 27188386)
- [NOG protein co-treated with Valproic Acid co-treated with the compound co-treated with 4-(5-benzo(1,3)dioxol-5-yl-4-pyridin-2-yl-1H-imidazol-2-yl)benzamide] results in increased expression of ANO3 mRNA (PMID 27188386)
- [NOG protein co-treated with Phenylmercuric Acetate co-treated with the compound co-treated with 4-(5-benzo(1,3)dioxol-5-yl-4-pyridin-2-yl-1H-imidazol-2-yl)benzamide] results in increased expression of ANO4 mRNA (PMID 27188386)
- [NOG protein co-treated with Valproic Acid co-treated with the compound co-treated with 4-(5-benzo(1,3)dioxol-5-yl-4-pyridin-2-yl-1H-imidazol-2-yl)benzamide] results in increased expression of ANO4 mRNA (PMID 27188386)
- [NOG protein co-treated with Phenylmercuric Acetate co-treated with the compound co-treated with 4-(5-benzo(1,3)dioxol-5-yl-4-pyridin-2-yl-1H-imidazol-2-yl)benzamide] results in decreased expression of ANO5 mRNA (PMID 27188386)
- [NOG protein co-treated with trichostatin A co-treated with the compound co-treated with 4-(5-benzo(1,3)dioxol-5-yl-4-pyridin-2-yl-1H-imidazol-2-yl)benzamide] results in decreased expression of ANO5 mRNA (PMID 27188386)
- [NOG protein co-treated with Phenylmercuric Acetate co-treated with the compound co-treated with 4-(5-benzo(1,3)dioxol-5-yl-4-pyridin-2-yl-1H-imidazol-2-yl)benzamide] results in increased expression of ANO6 mRNA (PMID 27188386)
- [NOG protein co-treated with Panobinostat co-treated with the compound co-treated with 4-(5-benzo(1,3)dioxol-5-yl-4-pyridin-2-yl-1H-imidazol-2-yl)benzamide] results in decreased expression of ANOS1 mRNA (PMID 27188386)
- [NOG protein co-treated with Phenylmercuric Acetate co-treated with the compound co-treated with 4-(5-benzo(1,3)dioxol-5-yl-4-pyridin-2-yl-1H-imidazol-2-yl)benzamide] results in decreased expression of ANOS1 mRNA (PMID 27188386)
- [NOG protein co-treated with trichostatin A co-treated with the compound co-treated with 4-(5-benzo(1,3)dioxol-5-yl-4-pyridin-2-yl-1H-imidazol-2-yl)benzamide] results in decreased expression of ANOS1 mRNA (PMID 27188386)
- [NOG protein co-treated with Valproic Acid co-treated with the compound co-treated with 4-(5-benzo(1,3)dioxol-5-yl-4-pyridin-2-yl-1H-imidazol-2-yl)benzamide] results in decreased expression of ANOS1 mRNA (PMID 27188386)
- [NOG protein co-treated with Vorinostat co-treated with the compound co-treated with 4-(5-benzo(1,3)dioxol-5-yl-4-pyridin-2-yl-1H-imidazol-2-yl)benzamide] results in decreased expression of ANOS1 mRNA (PMID 27188386)
- [NOG protein co-treated with methylmercuric chloride co-treated with the compound co-treated with 4-(5-benzo(1,3)dioxol-5-yl-4-pyridin-2-yl-1H-imidazol-2-yl)benzamide] results in increased expression of ANP32E mRNA (PMID 27188386)
- [NOG protein co-treated with entinostat co-treated with the compound co-treated with 4-(5-benzo(1,3)dioxol-5-yl-4-pyridin-2-yl-1H-imidazol-2-yl)benzamide] results in increased expression of ANTXR1 mRNA (PMID 27188386)
- [NOG protein co-treated with mercuric bromide co-treated with the compound co-treated with 4-(5-benzo(1,3)dioxol-5-yl-4-pyridin-2-yl-1H-imidazol-2-yl)benzamide] results in increased expression of ANTXR1 mRNA (PMID 27188386)
- [NOG protein co-treated with methylmercuric chloride co-treated with the compound co-treated with 4-(5-benzo(1,3)dioxol-5-yl-4-pyridin-2-yl-1H-imidazol-2-yl)benzamide] results in increased expression of ANTXR1 mRNA (PMID 27188386)
- [NOG protein co-treated with p-Chloromercuribenzoic Acid co-treated with the compound co-treated with 4-(5-benzo(1,3)dioxol-5-yl-4-pyridin-2-yl-1H-imidazol-2-yl)benzamide] results in increased expression of ANTXR1 mRNA (PMID 27188386)
- [NOG protein co-treated with Phenylmercuric Acetate co-treated with the compound co-treated with 4-(5-benzo(1,3)dioxol-5-yl-4-pyridin-2-yl-1H-imidazol-2-yl)benzamide] results in increased expression of ANTXR1 mRNA (PMID 27188386)
- [NOG protein co-treated with trichostatin A co-treated with the compound co-treated with 4-(5-benzo(1,3)dioxol-5-yl-4-pyridin-2-yl-1H-imidazol-2-yl)benzamide] results in increased expression of ANTXR1 mRNA (PMID 27188386)
- [NOG protein co-treated with entinostat co-treated with the compound co-treated with 4-(5-benzo(1,3)dioxol-5-yl-4-pyridin-2-yl-1H-imidazol-2-yl)benzamide] results in decreased expression of ANTXR2 mRNA (PMID 27188386)
- [NOG protein co-treated with mercuric bromide co-treated with the compound co-treated with 4-(5-benzo(1,3)dioxol-5-yl-4-pyridin-2-yl-1H-imidazol-2-yl)benzamide] results in increased expression of ANXA1 mRNA (PMID 27188386)
- [NOG protein co-treated with p-Chloromercuribenzoic Acid co-treated with the compound co-treated with 4-(5-benzo(1,3)dioxol-5-yl-4-pyridin-2-yl-1H-imidazol-2-yl)benzamide] results in increased expression of ANXA1 mRNA (PMID 27188386)
- [NOG protein co-treated with Phenylmercuric Acetate co-treated with the compound co-treated with 4-(5-benzo(1,3)dioxol-5-yl-4-pyridin-2-yl-1H-imidazol-2-yl)benzamide] results in increased expression of ANXA1 mRNA (PMID 27188386)
- [NOG protein co-treated with trichostatin A co-treated with the compound co-treated with 4-(5-benzo(1,3)dioxol-5-yl-4-pyridin-2-yl-1H-imidazol-2-yl)benzamide] results in increased expression of ANXA1 mRNA (PMID 27188386)
- [NOG protein co-treated with Phenylmercuric Acetate co-treated with the compound co-treated with 4-(5-benzo(1,3)dioxol-5-yl-4-pyridin-2-yl-1H-imidazol-2-yl)benzamide] results in increased expression of ANXA11 mRNA (PMID 27188386)
- [NOG protein co-treated with Valproic Acid co-treated with the compound co-treated with 4-(5-benzo(1,3)dioxol-5-yl-4-pyridin-2-yl-1H-imidazol-2-yl)benzamide] results in increased expression of ANXA11 mRNA (PMID 27188386)
- [NOG protein co-treated with belinostat co-treated with the compound co-treated with 4-(5-benzo(1,3)dioxol-5-yl-4-pyridin-2-yl-1H-imidazol-2-yl)benzamide] results in increased expression of ANXA2 mRNA (PMID 27188386)
- [NOG protein co-treated with entinostat co-treated with the compound co-treated with 4-(5-benzo(1,3)dioxol-5-yl-4-pyridin-2-yl-1H-imidazol-2-yl)benzamide] results in increased expression of ANXA2 mRNA (PMID 27188386)
- [NOG protein co-treated with mercuric bromide co-treated with the compound co-treated with 4-(5-benzo(1,3)dioxol-5-yl-4-pyridin-2-yl-1H-imidazol-2-yl)benzamide] results in increased expression of ANXA2 mRNA (PMID 27188386)
- [NOG protein co-treated with Panobinostat co-treated with the compound co-treated with 4-(5-benzo(1,3)dioxol-5-yl-4-pyridin-2-yl-1H-imidazol-2-yl)benzamide] results in increased expression of ANXA2 mRNA (PMID 27188386)
- [NOG protein co-treated with p-Chloromercuribenzoic Acid co-treated with the compound co-treated with 4-(5-benzo(1,3)dioxol-5-yl-4-pyridin-2-yl-1H-imidazol-2-yl)benzamide] results in increased expression of ANXA2 mRNA (PMID 27188386)
- [NOG protein co-treated with Phenylmercuric Acetate co-treated with the compound co-treated with 4-(5-benzo(1,3)dioxol-5-yl-4-pyridin-2-yl-1H-imidazol-2-yl)benzamide] results in increased expression of ANXA2 mRNA (PMID 27188386)
- [NOG protein co-treated with trichostatin A co-treated with the compound co-treated with 4-(5-benzo(1,3)dioxol-5-yl-4-pyridin-2-yl-1H-imidazol-2-yl)benzamide] results in increased expression of ANXA2 mRNA (PMID 27188386)
- [NOG protein co-treated with Valproic Acid co-treated with the compound co-treated with 4-(5-benzo(1,3)dioxol-5-yl-4-pyridin-2-yl-1H-imidazol-2-yl)benzamide] results in increased expression of ANXA2 mRNA (PMID 27188386)
- [NOG protein co-treated with Vorinostat co-treated with the compound co-treated with 4-(5-benzo(1,3)dioxol-5-yl-4-pyridin-2-yl-1H-imidazol-2-yl)benzamide] results in increased expression of ANXA2 mRNA (PMID 27188386)
- [NOG protein co-treated with Phenylmercuric Acetate co-treated with the compound co-treated with 4-(5-benzo(1,3)dioxol-5-yl-4-pyridin-2-yl-1H-imidazol-2-yl)benzamide] results in increased expression of ANXA2P1 mRNA (PMID 27188386)
- [NOG protein co-treated with trichostatin A co-treated with the compound co-treated with 4-(5-benzo(1,3)dioxol-5-yl-4-pyridin-2-yl-1H-imidazol-2-yl)benzamide] results in increased expression of ANXA2P1 mRNA (PMID 27188386)
- [NOG protein co-treated with Vorinostat co-treated with the compound co-treated with 4-(5-benzo(1,3)dioxol-5-yl-4-pyridin-2-yl-1H-imidazol-2-yl)benzamide] results in increased expression of ANXA2P1 mRNA (PMID 27188386)
- [NOG protein co-treated with belinostat co-treated with the compound co-treated with 4-(5-benzo(1,3)dioxol-5-yl-4-pyridin-2-yl-1H-imidazol-2-yl)benzamide] results in increased expression of ANXA2P2 mRNA (PMID 27188386)
- [NOG protein co-treated with entinostat co-treated with the compound co-treated with 4-(5-benzo(1,3)dioxol-5-yl-4-pyridin-2-yl-1H-imidazol-2-yl)benzamide] results in increased expression of ANXA2P2 mRNA (PMID 27188386)
- [NOG protein co-treated with mercuric bromide co-treated with the compound co-treated with 4-(5-benzo(1,3)dioxol-5-yl-4-pyridin-2-yl-1H-imidazol-2-yl)benzamide] results in increased expression of ANXA2P2 mRNA (PMID 27188386)
- [NOG protein co-treated with Panobinostat co-treated with the compound co-treated with 4-(5-benzo(1,3)dioxol-5-yl-4-pyridin-2-yl-1H-imidazol-2-yl)benzamide] results in increased expression of ANXA2P2 mRNA (PMID 27188386)
- [NOG protein co-treated with p-Chloromercuribenzoic Acid co-treated with the compound co-treated with 4-(5-benzo(1,3)dioxol-5-yl-4-pyridin-2-yl-1H-imidazol-2-yl)benzamide] results in increased expression of ANXA2P2 mRNA (PMID 27188386)
- [NOG protein co-treated with Phenylmercuric Acetate co-treated with the compound co-treated with 4-(5-benzo(1,3)dioxol-5-yl-4-pyridin-2-yl-1H-imidazol-2-yl)benzamide] results in increased expression of ANXA2P2 mRNA (PMID 27188386)
- [NOG protein co-treated with trichostatin A co-treated with the compound co-treated with 4-(5-benzo(1,3)dioxol-5-yl-4-pyridin-2-yl-1H-imidazol-2-yl)benzamide] results in increased expression of ANXA2P2 mRNA (PMID 27188386)
- [NOG protein co-treated with Valproic Acid co-treated with the compound co-treated with 4-(5-benzo(1,3)dioxol-5-yl-4-pyridin-2-yl-1H-imidazol-2-yl)benzamide] results in increased expression of ANXA2P2 mRNA (PMID 27188386)
- [NOG protein co-treated with Vorinostat co-treated with the compound co-treated with 4-(5-benzo(1,3)dioxol-5-yl-4-pyridin-2-yl-1H-imidazol-2-yl)benzamide] results in increased expression of ANXA2P2 mRNA (PMID 27188386)
- [NOG protein co-treated with mercuric bromide co-treated with the compound co-treated with 4-(5-benzo(1,3)dioxol-5-yl-4-pyridin-2-yl-1H-imidazol-2-yl)benzamide] results in increased expression of ANXA2P3 mRNA (PMID 27188386)
- [NOG protein co-treated with Panobinostat co-treated with the compound co-treated with 4-(5-benzo(1,3)dioxol-5-yl-4-pyridin-2-yl-1H-imidazol-2-yl)benzamide] results in increased expression of ANXA2P3 mRNA (PMID 27188386)
- [NOG protein co-treated with Phenylmercuric Acetate co-treated with the compound co-treated with 4-(5-benzo(1,3)dioxol-5-yl-4-pyridin-2-yl-1H-imidazol-2-yl)benzamide] results in increased expression of ANXA2P3 mRNA (PMID 27188386)
- [NOG protein co-treated with trichostatin A co-treated with the compound co-treated with 4-(5-benzo(1,3)dioxol-5-yl-4-pyridin-2-yl-1H-imidazol-2-yl)benzamide] results in increased expression of ANXA2P3 mRNA (PMID 27188386)
- [NOG protein co-treated with Valproic Acid co-treated with the compound co-treated with 4-(5-benzo(1,3)dioxol-5-yl-4-pyridin-2-yl-1H-imidazol-2-yl)benzamide] results in increased expression of ANXA2P3 mRNA (PMID 27188386)
- [NOG protein co-treated with mercuric bromide co-treated with the compound co-treated with 4-(5-benzo(1,3)dioxol-5-yl-4-pyridin-2-yl-1H-imidazol-2-yl)benzamide] results in increased expression of ANXA3 mRNA (PMID 27188386)
- [NOG protein co-treated with Panobinostat co-treated with the compound co-treated with 4-(5-benzo(1,3)dioxol-5-yl-4-pyridin-2-yl-1H-imidazol-2-yl)benzamide] results in increased expression of ANXA3 mRNA (PMID 27188386)
- [NOG protein co-treated with p-Chloromercuribenzoic Acid co-treated with the compound co-treated with 4-(5-benzo(1,3)dioxol-5-yl-4-pyridin-2-yl-1H-imidazol-2-yl)benzamide] results in increased expression of ANXA3 mRNA (PMID 27188386)
- [NOG protein co-treated with Phenylmercuric Acetate co-treated with the compound co-treated with 4-(5-benzo(1,3)dioxol-5-yl-4-pyridin-2-yl-1H-imidazol-2-yl)benzamide] results in increased expression of ANXA3 mRNA (PMID 27188386)
- [NOG protein co-treated with trichostatin A co-treated with the compound co-treated with 4-(5-benzo(1,3)dioxol-5-yl-4-pyridin-2-yl-1H-imidazol-2-yl)benzamide] results in increased expression of ANXA3 mRNA (PMID 27188386)
- [NOG protein co-treated with Valproic Acid co-treated with the compound co-treated with 4-(5-benzo(1,3)dioxol-5-yl-4-pyridin-2-yl-1H-imidazol-2-yl)benzamide] results in increased expression of ANXA3 mRNA (PMID 27188386)
- [NOG protein co-treated with entinostat co-treated with the compound co-treated with 4-(5-benzo(1,3)dioxol-5-yl-4-pyridin-2-yl-1H-imidazol-2-yl)benzamide] results in increased expression of ANXA4 mRNA (PMID 27188386)
- [NOG protein co-treated with mercuric bromide co-treated with the compound co-treated with 4-(5-benzo(1,3)dioxol-5-yl-4-pyridin-2-yl-1H-imidazol-2-yl)benzamide] results in increased expression of ANXA4 mRNA (PMID 27188386)
- [NOG protein co-treated with Phenylmercuric Acetate co-treated with the compound co-treated with 4-(5-benzo(1,3)dioxol-5-yl-4-pyridin-2-yl-1H-imidazol-2-yl)benzamide] results in increased expression of ANXA4 mRNA (PMID 27188386)
- [NOG protein co-treated with trichostatin A co-treated with the compound co-treated with 4-(5-benzo(1,3)dioxol-5-yl-4-pyridin-2-yl-1H-imidazol-2-yl)benzamide] results in increased expression of ANXA4 mRNA (PMID 27188386)
- [NOG protein co-treated with Valproic Acid co-treated with the compound co-treated with 4-(5-benzo(1,3)dioxol-5-yl-4-pyridin-2-yl-1H-imidazol-2-yl)benzamide] results in increased expression of ANXA4 mRNA (PMID 27188386)
- [NOG protein co-treated with Phenylmercuric Acetate co-treated with the compound co-treated with 4-(5-benzo(1,3)dioxol-5-yl-4-pyridin-2-yl-1H-imidazol-2-yl)benzamide] results in increased expression of ANXA5 mRNA (PMID 27188386)
- [NOG protein co-treated with Valproic Acid co-treated with the compound co-treated with 4-(5-benzo(1,3)dioxol-5-yl-4-pyridin-2-yl-1H-imidazol-2-yl)benzamide] results in increased expression of ANXA5 mRNA (PMID 27188386)
- [NOG protein co-treated with Valproic Acid co-treated with the compound co-treated with 4-(5-benzo(1,3)dioxol-5-yl-4-pyridin-2-yl-1H-imidazol-2-yl)benzamide] results in increased expression of ANXA6 mRNA (PMID 27188386)
- [NOG protein co-treated with entinostat co-treated with the compound co-treated with 4-(5-benzo(1,3)dioxol-5-yl-4-pyridin-2-yl-1H-imidazol-2-yl)benzamide] results in increased expression of ANXA9 mRNA (PMID 27188386)
- [NOG protein co-treated with mercuric bromide co-treated with the compound co-treated with 4-(5-benzo(1,3)dioxol-5-yl-4-pyridin-2-yl-1H-imidazol-2-yl)benzamide] results in increased expression of ANXA9 mRNA (PMID 27188386)
- [NOG protein co-treated with Panobinostat co-treated with the compound co-treated with 4-(5-benzo(1,3)dioxol-5-yl-4-pyridin-2-yl-1H-imidazol-2-yl)benzamide] results in increased expression of ANXA9 mRNA (PMID 27188386)
- [NOG protein co-treated with Phenylmercuric Acetate co-treated with the compound co-treated with 4-(5-benzo(1,3)dioxol-5-yl-4-pyridin-2-yl-1H-imidazol-2-yl)benzamide] results in increased expression of ANXA9 mRNA (PMID 27188386)
- [NOG protein co-treated with Valproic Acid co-treated with the compound co-treated with 4-(5-benzo(1,3)dioxol-5-yl-4-pyridin-2-yl-1H-imidazol-2-yl)benzamide] results in increased expression of ANXA9 mRNA (PMID 27188386)
- [NOG protein co-treated with Valproic Acid co-treated with the compound co-treated with 4-(5-benzo(1,3)dioxol-5-yl-4-pyridin-2-yl-1H-imidazol-2-yl)benzamide] results in decreased expression of AOAH mRNA (PMID 27188386)
- [NOG protein co-treated with Vorinostat co-treated with the compound co-treated with 4-(5-benzo(1,3)dioxol-5-yl-4-pyridin-2-yl-1H-imidazol-2-yl)benzamide] results in decreased expression of AOAH mRNA (PMID 27188386)
- [NOG protein co-treated with trichostatin A co-treated with the compound co-treated with 4-(5-benzo(1,3)dioxol-5-yl-4-pyridin-2-yl-1H-imidazol-2-yl)benzamide] results in increased expression of AOPEP mRNA (PMID 27188386)
- [NOG protein co-treated with Valproic Acid co-treated with the compound co-treated with 4-(5-benzo(1,3)dioxol-5-yl-4-pyridin-2-yl-1H-imidazol-2-yl)benzamide] results in increased expression of AOPEP mRNA (PMID 27188386)
- [NOG protein co-treated with mercuric bromide co-treated with the compound co-treated with 4-(5-benzo(1,3)dioxol-5-yl-4-pyridin-2-yl-1H-imidazol-2-yl)benzamide] results in decreased expression of AOX1 mRNA (PMID 27188386)
- [NOG protein co-treated with Panobinostat co-treated with the compound co-treated with 4-(5-benzo(1,3)dioxol-5-yl-4-pyridin-2-yl-1H-imidazol-2-yl)benzamide] results in decreased expression of AOX1 mRNA (PMID 27188386)
- [NOG protein co-treated with p-Chloromercuribenzoic Acid co-treated with the compound co-treated with 4-(5-benzo(1,3)dioxol-5-yl-4-pyridin-2-yl-1H-imidazol-2-yl)benzamide] results in decreased expression of AOX1 mRNA (PMID 27188386)
- [NOG protein co-treated with Phenylmercuric Acetate co-treated with the compound co-treated with 4-(5-benzo(1,3)dioxol-5-yl-4-pyridin-2-yl-1H-imidazol-2-yl)benzamide] results in decreased expression of AOX1 mRNA (PMID 27188386)
- [NOG protein co-treated with entinostat co-treated with the compound co-treated with 4-(5-benzo(1,3)dioxol-5-yl-4-pyridin-2-yl-1H-imidazol-2-yl)benzamide] results in increased expression of AP1M2 mRNA (PMID 27188386)
- [NOG protein co-treated with Panobinostat co-treated with the compound co-treated with 4-(5-benzo(1,3)dioxol-5-yl-4-pyridin-2-yl-1H-imidazol-2-yl)benzamide] results in increased expression of AP1M2 mRNA (PMID 27188386)
- [NOG protein co-treated with Valproic Acid co-treated with the compound co-treated with 4-(5-benzo(1,3)dioxol-5-yl-4-pyridin-2-yl-1H-imidazol-2-yl)benzamide] results in increased expression of AP1M2 mRNA (PMID 27188386)
- [NOG protein co-treated with Phenylmercuric Acetate co-treated with the compound co-treated with 4-(5-benzo(1,3)dioxol-5-yl-4-pyridin-2-yl-1H-imidazol-2-yl)benzamide] results in increased expression of AP1S1 mRNA (PMID 27188386)
- [NOG protein co-treated with Phenylmercuric Acetate co-treated with the compound co-treated with 4-(5-benzo(1,3)dioxol-5-yl-4-pyridin-2-yl-1H-imidazol-2-yl)benzamide] results in decreased expression of AP1S2 mRNA (PMID 27188386)
- [NOG protein co-treated with Phenylmercuric Acetate co-treated with the compound co-treated with 4-(5-benzo(1,3)dioxol-5-yl-4-pyridin-2-yl-1H-imidazol-2-yl)benzamide] results in increased expression of AP1S2 mRNA (PMID 27188386)
- [NOG protein co-treated with trichostatin A co-treated with the compound co-treated with 4-(5-benzo(1,3)dioxol-5-yl-4-pyridin-2-yl-1H-imidazol-2-yl)benzamide] results in decreased expression of AP1S2 mRNA (PMID 27188386)
- [NOG protein co-treated with Valproic Acid co-treated with the compound co-treated with 4-(5-benzo(1,3)dioxol-5-yl-4-pyridin-2-yl-1H-imidazol-2-yl)benzamide] results in decreased expression of AP1S2 mRNA (PMID 27188386)
- [NOG protein co-treated with entinostat co-treated with the compound co-treated with 4-(5-benzo(1,3)dioxol-5-yl-4-pyridin-2-yl-1H-imidazol-2-yl)benzamide] results in increased expression of AP1S3 mRNA (PMID 27188386)
- [NOG protein co-treated with Phenylmercuric Acetate co-treated with the compound co-treated with 4-(5-benzo(1,3)dioxol-5-yl-4-pyridin-2-yl-1H-imidazol-2-yl)benzamide] results in increased expression of AP1S3 mRNA (PMID 27188386)
- [NOG protein co-treated with Valproic Acid co-treated with the compound co-treated with 4-(5-benzo(1,3)dioxol-5-yl-4-pyridin-2-yl-1H-imidazol-2-yl)benzamide] results in increased expression of AP1S3 mRNA (PMID 27188386)
- [NOG protein co-treated with trichostatin A co-treated with the compound co-treated with 4-(5-benzo(1,3)dioxol-5-yl-4-pyridin-2-yl-1H-imidazol-2-yl)benzamide] results in increased expression of AP2B1 mRNA (PMID 27188386)
- [NOG protein co-treated with methylmercuric chloride co-treated with the compound co-treated with 4-(5-benzo(1,3)dioxol-5-yl-4-pyridin-2-yl-1H-imidazol-2-yl)benzamide] results in increased expression of AP3D1 mRNA (PMID 27188386)
- [NOG protein co-treated with entinostat co-treated with the compound co-treated with 4-(5-benzo(1,3)dioxol-5-yl-4-pyridin-2-yl-1H-imidazol-2-yl)benzamide] results in decreased expression of AP3M1 mRNA (PMID 27188386)
- [NOG protein co-treated with Valproic Acid co-treated with the compound co-treated with 4-(5-benzo(1,3)dioxol-5-yl-4-pyridin-2-yl-1H-imidazol-2-yl)benzamide] results in increased expression of AP3M2 mRNA (PMID 27188386)
- [NOG protein co-treated with Phenylmercuric Acetate co-treated with the compound co-treated with 4-(5-benzo(1,3)dioxol-5-yl-4-pyridin-2-yl-1H-imidazol-2-yl)benzamide] results in decreased expression of AP3S2 mRNA (PMID 27188386)
- [NOG protein co-treated with Valproic Acid co-treated with the compound co-treated with 4-(5-benzo(1,3)dioxol-5-yl-4-pyridin-2-yl-1H-imidazol-2-yl)benzamide] results in decreased expression of AP3S2 mRNA (PMID 27188386)
- [NOG protein co-treated with trichostatin A co-treated with the compound co-treated with 4-(5-benzo(1,3)dioxol-5-yl-4-pyridin-2-yl-1H-imidazol-2-yl)benzamide] results in decreased expression of AP4S1 mRNA (PMID 27188386)
- [NOG protein co-treated with Valproic Acid co-treated with the compound co-treated with 4-(5-benzo(1,3)dioxol-5-yl-4-pyridin-2-yl-1H-imidazol-2-yl)benzamide] results in decreased expression of AP5M1 mRNA (PMID 27188386)
- [NOG protein co-treated with entinostat co-treated with the compound co-treated with 4-(5-benzo(1,3)dioxol-5-yl-4-pyridin-2-yl-1H-imidazol-2-yl)benzamide] results in decreased expression of APBA2 mRNA (PMID 27188386)
- [NOG protein co-treated with mercuric bromide co-treated with the compound co-treated with 4-(5-benzo(1,3)dioxol-5-yl-4-pyridin-2-yl-1H-imidazol-2-yl)benzamide] results in decreased expression of APBA2 mRNA (PMID 27188386)
- [NOG protein co-treated with Phenylmercuric Acetate co-treated with the compound co-treated with 4-(5-benzo(1,3)dioxol-5-yl-4-pyridin-2-yl-1H-imidazol-2-yl)benzamide] results in decreased expression of APBA2 mRNA (PMID 27188386)
- [NOG protein co-treated with Valproic Acid co-treated with the compound co-treated with 4-(5-benzo(1,3)dioxol-5-yl-4-pyridin-2-yl-1H-imidazol-2-yl)benzamide] results in decreased expression of APBA2 mRNA (PMID 27188386)
- [NOG protein co-treated with Valproic Acid co-treated with the compound co-treated with 4-(5-benzo(1,3)dioxol-5-yl-4-pyridin-2-yl-1H-imidazol-2-yl)benzamide] results in increased expression of APBB1IP mRNA (PMID 27188386)
- [NOG protein co-treated with entinostat co-treated with the compound co-treated with 4-(5-benzo(1,3)dioxol-5-yl-4-pyridin-2-yl-1H-imidazol-2-yl)benzamide] results in increased expression of APBB2 mRNA (PMID 27188386)
- [NOG protein co-treated with methylmercuric chloride co-treated with the compound co-treated with 4-(5-benzo(1,3)dioxol-5-yl-4-pyridin-2-yl-1H-imidazol-2-yl)benzamide] results in increased expression of APBB2 mRNA (PMID 27188386)
- [NOG protein co-treated with Valproic Acid co-treated with the compound co-treated with 4-(5-benzo(1,3)dioxol-5-yl-4-pyridin-2-yl-1H-imidazol-2-yl)benzamide] results in increased expression of APBB2 mRNA (PMID 27188386)
- [NOG protein co-treated with trichostatin A co-treated with the compound co-treated with 4-(5-benzo(1,3)dioxol-5-yl-4-pyridin-2-yl-1H-imidazol-2-yl)benzamide] results in decreased expression of APC mRNA (PMID 27188386)
- [NOG protein co-treated with mercuric bromide co-treated with the compound co-treated with 4-(5-benzo(1,3)dioxol-5-yl-4-pyridin-2-yl-1H-imidazol-2-yl)benzamide] results in decreased expression of APCDD1 mRNA (PMID 27188386)
- [NOG protein co-treated with p-Chloromercuribenzoic Acid co-treated with the compound co-treated with 4-(5-benzo(1,3)dioxol-5-yl-4-pyridin-2-yl-1H-imidazol-2-yl)benzamide] results in decreased expression of APCDD1 mRNA (PMID 27188386)
- [NOG protein co-treated with Valproic Acid co-treated with the compound co-treated with 4-(5-benzo(1,3)dioxol-5-yl-4-pyridin-2-yl-1H-imidazol-2-yl)benzamide] results in increased expression of APCDD1 mRNA (PMID 27188386)
- [NOG protein co-treated with entinostat co-treated with the compound co-treated with 4-(5-benzo(1,3)dioxol-5-yl-4-pyridin-2-yl-1H-imidazol-2-yl)benzamide] results in increased expression of APH1B mRNA (PMID 27188386)

Compound: dorsomorphin (MeSH C516138)
